MNXR195533: 4-hydroxy-2-oxohexanoate hydro-lyase [(2Z,4Z)-2-hydroxyhexa-2,4-dienoate-forming]

Reaction: (2Z,4Z)-2-hydroxyhexa-2,4-dienoate (MNXM1363906) + H2O (WATER) = (S)-4-hydroxy-2-oxohexanoate (MNXM728765)
Mass and charge balanced.
Compounds:
- (2Z,4Z)-2-hydroxyhexa-2,4-dienoate (MNXM1363906; chebi:63693), C6H7O3, charge -1, SMILES C/C=C\C=C(/O)C(=O)[O-]
- H2O (WATER; mnx:WATER), H2O, charge 0, SMILES [H]O[H]
- (S)-4-hydroxy-2-oxohexanoate (MNXM728765; chebi:73142), C6H9O4, charge -1, SMILES CC[C@H](O)CC(=O)C(=O)[O-]
EC numbers: 4.2.1.132 (2-hydroxyhexa-2,4-dienoate hydratase)

The same reaction in each source database:
- KEGG R09960 (4-hydroxy-2-oxohexanoate hydro-lyase [(2Z,4Z)-2-hydroxyhexa-2,4-dienoate-forming]): 4-Hydroxy-2-oxohexanoic acid <=> (2Z,4Z)-2-Hydroxyhexa-2,4-dienoate + H2O
- MetaCyc RXN-12734: (2Z,4Z)-2-hydroxyhexa-2,4-dienoate + H2O => (S)-4-hydroxy-2-oxohexanoate
- Rhea 32535: (2Z,4Z)-2-hydroxyhexa-2,4-dienoate + H2O = 4-hydroxy-2-oxohexanoate
